Pathway figure: Engineering modification of microorganisms to enhance the synthesis of PACs
Paper: A Review of the Progress in the Microbial Biosynthesis of Prenylated Aromatic Compounds. Min Tang, et al. Molecules. 2025 Oct;30(19). PMC12525779, F6
Candidate Homo sapiens genes, from OCR of the figure and alias matching: MVP, MVD, PPY

Caption: Engineering modification of microorganisms to enhance the synthesis of PACs. (a) Modification of the MEP/MVA pathway. (b) Modification of the shikimate pathway. (c) IUP pathway. (d) Dynamic regulation of the pathway. (e) Efflux engineering of PACs. (f) Protein fusion engineering
